MNXR205358: reaction in the MetaNetX namespace

Reaction: 3(S)-Hydroxy-11Cis-Docosenoyl Coenzyme A (MNXM1560520) + NADP(+) (MNXM5) = H(+) (MNXM1) + NADPH (MNXM738702) + 3-oxo-(11Z)-docosenoyl-CoA (MNXM744546)
Mass and charge balanced.
Compounds:
- 3(S)-Hydroxy-11Cis-Docosenoyl Coenzyme A (MNXM1560520; vmhM:M00699), C43H72N7O18P3S, charge -4, SMILES CCCCCCCCCCC=CCCCCCCCC(O)CC(=O)SCCN=C([O-])CCN=C([O-])C(O)C(C)(C)COP(=O)(O)OP(=O)(O)OCC1OC(N2C=NC3=C(N)N=CN=C32)C(O)C1OP(=O)([O-])[O-]
- NADP(+) (MNXM5; chebi:58349), C21H25N7O17P3, charge -3, SMILES NC(=O)C1=CC=C[N+]([C@@H]2O[C@H](COP(=O)([O-])OP(=O)([O-])OC[C@H]3O[C@@H](N4C=NC5=C4N=CN=C5N)[C@H](OP(=O)([O-])[O-])[C@@H]3O)[C@@H](O)[C@H]2O)=C1
- H(+) (MNXM1; mnx:PROTON), H, charge 1, SMILES [H+]
- NADPH (MNXM738702; chebi:57783), C21H26N7O17P3, charge -4, SMILES NC(=O)C1=CN([C@@H]2O[C@H](COP(=O)([O-])OP(=O)([O-])OC[C@H]3O[C@@H](N4C=NC5=C4N=CN=C5N)[C@H](OP(=O)([O-])[O-])[C@@H]3O)[C@@H](O)[C@H]2O)C=CC1
- 3-oxo-(11Z)-docosenoyl-CoA (MNXM744546; chebi:232890), C43H70N7O18P3S, charge -4, SMILES CCCCCCCCCC/C=C\CCCCCCCC(=O)CC(=O)SCCNC(=O)CCNC(=O)[C@H](O)C(C)(C)COP(=O)([O-])OP(=O)([O-])OC[C@H]1O[C@@H](N2C=NC3=C2N=CN=C3N)[C@H](O)[C@@H]1OP(=O)([O-])[O-]

The same reaction in each source database:
- VMH HMR_2354: h + Nicotinamide adenine dinucleotide phosphate - reduced + 3-Oxo-11Cis-Docosenoyl Coenzyme A => Nicotinamide adenine dinucleotide phosphate + 3(S)-Hydroxy-11Cis-Docosenoyl Coenzyme A
